EC 1.11.1.11: L-ascorbate peroxidase (BRENDA) (part 3 of 11)
Reaction: 2 L-ascorbate +

Substrates and products (continued):
- L-ascorbate + H2O2 -> dehydroascorbate + H2O (the DTNB-modified enzyme exhibits only 1.3% wild-type activity when ascorbate is used as substrate, the DTNB-modified enzyme reacts normally with peroxide to give compound I but the rates of reduction of both compounds I and II by ascorbate are dramatically slowed. The Cys32Ser mutant has one-third wild-type activity. The ascorbate interactions with the enzyme are partly mediated through electrostatic interactions); Pisum sativum [Mandelman 1998]
- L-ascorbate + tert-butyl hydroperoxide -> ? (17.4% activity compared to H2O2); Euglena gracilis [Ishikawa 2010]
- L-ascorbic acid + cumene hydroperoxide -> dehydroascorbate + 1,1-dimethylbenzylalcohol + H2O; Euglena gracilis [Shigeoka 1980b]
- L-ascorbic acid + cumene hydroperoxide -> dehydroascorbate + 1,1-dimethylbenzylalcohol + H2O (34% of the activity with H2O2); Helicoverpa zea [Mathews 1997]
- L-ascorbic acid + cumene hydroperoxide -> dehydroascorbate + 1,1-dimethylbenzylalcohol + H2O (no activity); Chlorella vulgaris, Chlamydomonas sp. [Takeda 1998, Takeda 2000]
- L-ascorbic acid + tert-butylhydroperoxide -> dehydroascorbate + tert-butylalcohol; Euglena gracilis [Shigeoka 1980b]
- L-ascorbic acid + tert-butylhydroperoxide -> dehydroascorbate + tert-butylalcohol (92% of the activity with H2O2); Helicoverpa zea [Mathews 1997]
- L-ascorbic acid + tert-butylhydroperoxide -> dehydroascorbate + tert-butylalcohol (both enzymes A and B); Galdieria partita [Sano 2001]
- L-ascorbic acid + tert-butylhydroperoxide -> dehydroascorbate + tert-butylalcohol (no activity); Chlorella vulgaris, Chlamydomonas sp. [Takeda 1998, Takeda 2000]
- methyl naphthalene sulfide + H2O2 -> ? + H2O; Pisum sativum [Lloyd Raven 2001]
- methyl phenyl sulfide + H2O2 -> ? + H2O; Pisum sativum [Lloyd Raven 2001]
- n-propyl phenyl sulfide + H2O2 -> ? + H2O; Pisum sativum [Lloyd Raven 2001]
- NADH + H+ + H2O2 -> NAD+ + H2O (10% of the activity with ascorbate, APX 1, 1% of the activity with ascorbate, APX 2); Oryza sativa [Sharma 2004]
- NADPH + H+ + H2O2 -> NADP+ + H2O (27% of the activity with ascorbate, APX 1, 21% of the activity with ascorbate, APX 2); Oryza sativa [Sharma 2004]
- NADPH + H2O2 -> ? + H2O (enzyme partially purified from whole body homogenate: 93% of the activity with L-ascorbate, enzyme partially purified from regurgitant: 36% of the activity with L-ascorbate, when assayed at the same concentration); Helicoverpa zea [Mathews 1997]
- NADPH + H2O2 -> ? + H2O (no activity); Glycine max, Euglena gracilis, Brassica rapa, Chlorella vulgaris, Chlamydomonas sp. [Dalton 1987, Shigeoka 1980a, Shigeoka 1980b, Ishikawa 1996, Takeda 1998, Takeda 2000]
- o-dianisidine + H2O2 -> ? (reaction rate approximately equal to the rate with L-ascorbate); Glycine max [Dalton 1987]
- o-dianisidine + H2O2 -> ? (the oxidation rate is only 8.6% of that with L-ascorbate); Raphanus sativus [Ohya 1997]
- p-chlorophenyl methyl sulfide + H2O2 -> ? + H2O; Pisum sativum [Lloyd Raven 2001]
- p-cresol + cumene-hydroperoxide -> 4a,9b-dihydro-8,9b-dimethyl-3(4H)-dibenzofuranone + 2,2'-dihydroxy-5,5'-dimethylbiphenyl + 1,1-dimethylbenzylalcohol + bis-(1-methyl-1-phenylethyl)peroxide (product: the formation of bis-(1-methyl-1-phenylethyl)peroxide derives from the reaction of 1,1-dimethylbenzylalcohol with either p-cresol or 2,2'-dihydroxy-5,5'-dimethylbiphenyl); Pisum sativum [Lloyd Raven 2001]
- p-cresol + H2O2 -> 4a,9b-dihydro-8,9b-dimethyl-3(4H)-dibenzofuranone + 2,2'-dihydroxy-5,5'-dimethylbiphenyl + H2O (product: these products, which are derived from reactions of the p-methylphenoxy radical, itself form as a direct result of single-electron oxidation of p-cresol by the enzyme, can be accommodated from the known chemistry of the radical products, the product ratio 4alpha,9beta-dihydro-8,9beta-dimethyl-3(4H)-dibenzofuranone: 2,2'-dihydroxy-5,5'-dimethylbiphenyl is found to depend on enzyme concentration); Pisum sativum [Lloyd Raven 2001]
- p-nitrophenyl methyl sulfide + H2O2 -> ? + H2O; Pisum sativum [Lloyd Raven 2001]
- pyrocatechol + H2O2 -> 1,2-benzoquinone + H2O (low activity compared to L-ascorbate); Spinacia oleracea [Nakano 1987]
- pyrogallol + H2O2 -> 3-hydroxybenzo-1,2-quinone + H2O; Pisum sativum, Euglena gracilis [Dalton 1987, Shigeoka 1980a]
- pyrogallol + H2O2 -> 3-hydroxybenzo-1,2-quinone + H2O (2.5-fold higher rate than that of L-ascorbate); Brassica rapa [Ishikawa 1996]
- pyrogallol + H2O2 -> 3-hydroxybenzo-1,2-quinone + H2O (238% activity relative to L-ascorbate); Zea mays [Koshiba 1993]
- pyrogallol + H2O2 -> 3-hydroxybenzo-1,2-quinone + H2O (62.6% activity relative to L-ascorbate); Chlorella vulgaris [Takeda 1998]
- pyrogallol + H2O2 -> 3-hydroxybenzo-1,2-quinone + H2O (723% activity relative to L-ascorbate); Glycine max [Dalton 1996]
- pyrogallol + H2O2 -> 3-hydroxybenzo-1,2-quinone + H2O (73.1% activity relative to L-ascorbate); Euglena gracilis [Shigeoka 1980b]
- pyrogallol + H2O2 -> 3-hydroxybenzo-1,2-quinone + H2O (low activity compared to L-ascorbate); Spinacia oleracea [Nakano 1987]
- pyrogallol + H2O2 -> 3-hydroxybenzo-1,2-quinone + H2O (native enzyme: the activity corresponds to 121% of that found with L-ascorbate, recombinant enzyme: the activity corresponds to 130% of that found with L-ascorbate); Chlamydomonas sp. [Takeda 2000]
- pyrogallol + H2O2 -> 3-hydroxybenzo-1,2-quinone + H2O (recombinant enzyme 1: 355% activity relative to L-ascorbate, recombinant enzyme 2: 304% activity relative to L-ascorbate); Glycine max [Caldwell 1998]
- pyrogallol + H2O2 -> 3-hydroxybenzo-1,2-quinone + H2O (the DTNB-modified enzyme exhibits full activity); Pisum sativum [Mandelman 1998]
- pyrogallol + H2O2 -> 3-hydroxybenzo-1,2-quinone + H2O (the activity is lower than with L-ascorbate); Solanum tuberosum [De Leonardis 2000]
- pyrogallol + H2O2 -> 3-hydroxybenzo-1,2-quinone + H2O (the oxidation rate is only 5.5% of that with L-ascorbate); Raphanus sativus [Ohya 1997]
- pyrogallol + H2O2 -> 3-hydroxybenzo-1,2-quinone + H2O (the reaction rate is 38-fold higher than the rate with L-ascorbate); Glycine max [Dalton 1987]
- pyrogallol + H2O2 -> ? (90.1% activity compared to L-ascorbate); Euglena gracilis [Ishikawa 2010]
- pyrogallol + H2O2 -> ? (cytosolic ascorbate peroxidase shows 29% activity compared to L-ascorbate, in the presence of 0.1 mM H2O2 and 208% activity compared to L-ascorbate in the presence of 0.5 mM H2O2); Pallavicinia lyellii [Sajitha Rajan 2010]
- pyrogallol + H2O2 -> ? (little activity); Dunaliella salina, Dunaliella salina IR-1 and Gh-U [Haghjou 2009]
- pyrogallol + H2O2 -> ? + H2O (32% of the activity with ascorbate); Ricinus communis [Karyotou 2005]
- reductic acid + H2O2 -> ? (i.e. 2,3-dihydroxy-2-cyclopenten-1-one, 7.1% activity relative to L-ascorbate); Euglena gracilis [Shigeoka 1980b]

Cofactors:
- electronic, EPR, and NMR spectra are consistent with a high-spin ferric resting state for the enzyme at 298K, low temperature EPR and electronic absorption experiments indicate formation of a low-spin heme derivative at these temperatures, the midpoint reduction potential for the Fe(III)/Fe(II) redox couple, determined by spectroelectrochemistry is -159 mV vs SHE, sodium phosphate: pH 7, 25°C, 0.10 M; Glycine max [Jones 1998]
- the enzyme may not be a heme-peroxidase; Helicoverpa zea [Mathews 1997]
- heme; Vicia faba, Vicia sativa, Pisum sativum, Glycine max, Arachis hypogaea, Medicago sativa, Lupinus albus, Vigna unguiculata, Trifolium subterraneum, Alnus rubra, Euglena gracilis, Spinacia oleracea, Brassica rapa, Raphanus sativus, Chlorella vulgaris, Chlamydomonas sp., Galdieria partita, Trypanosoma cruzi, Saccharomyces cerevisiae, Leishmania major, Cenchrus americanus, Hordeum vulgare, Pallavicinia lyellii, Eleusine coracana, Musa acuminata, Oryza sativa, Apium graveolens, Dicranum scoparium, Cucumis metulifer, Gossypium hirsutum, Arabidopsis thaliana, Cyanidioschyzon merolae, Musa x paradisiaca, Populus tomentosa, Rhus chinensis, Leptomonas seymouri, Blastochritidia sp. P57, Crithidia thermophila, Novymonas esmeraldas, Rhynchopus humris, Camellia sinensis, Oryza sativa Japonica Group, Chlamydomonas reinhardtii, Populus trichocarpa, Physcomitrium patens [Dalton 1987, Gerbling 1984, Shigeoka 1980b, Nakano 1987, Patterson 1994, Ishikawa 1996, Ohya 1997, Takeda 1998, Jones 1998, Takeda 2000, Sano 2001, Wilkinson 2002, Meharenna 2008, Badyal 2008, Dolai 2009, Dolai 2008, Reddy 2009, Ishikawa 2010, Bonsager 2010, Sajitha Rajan 2010, Bhatt 2013, Hugo 2017, Xiao 2021, Hartmann 2019, Liu 2019]
- heme; further papers [Onele 2021, Denli 2020, Guo 2020, Kaur 2021, Hitomi 2020, Yadav 2019, Li 2021, Ma 2019, Skodova-Sverakova 2020, Kameoka 2021, Chen 2021, Li 2020, Ma 2021, Wu 2019, Kuo 2020]
- heme (ascorbate peroxidase binds some substrates at the gamma-heme edge); Pisum sativum [Turner 2018]
- heme (covalent linking of Trp41 to the heme group in ascorbate peroxidase can occur on exposure of the enzyme to peroxide. A reaction mechanism involving formation of a protein radical at Trp41 is implicated to account for this observation); Glycine max [Pipirou 2007]
- heme (determination of the redox potential for the Fe3+/Fe2+, CI/Fe3+, CI/II, and CII/Fe3+ redox couples in rsAPX and various site-directed variants by direct potentiometric titration); Glycine max [Efimov 2007]
- heme (one protoheme moiety per molecule); Zea mays [Koshiba 1993]
- NADPH; Riccia fluitans [Burritt 2008]

Metals and ions:
- Ba2+ (activates the activity of APX from kiwano at 1-10 mM); Cucumis metulifer [Denli 2020]
- Ca2+ (exogenous calcium enhances rice tolerance to acid rain stress by regulating isozymes composition and transcriptional expression of ascorbate peroxidase); Oryza sativa Japonica Group [Ma 2021]
- Fe; Raphanus sativus [Ohya 1997]
- Fe (hemoprotein); Vicia faba, Vicia sativa, Pisum sativum, Glycine max, Arachis hypogaea, Medicago sativa, Lupinus albus, Vigna unguiculata, Trifolium subterraneum, Alnus rubra, Euglena gracilis, Spinacia oleracea [Dalton 1987, Gerbling 1984, Shigeoka 1980b, Nakano 1987]
- Fe2+ (in the heme group); Musa acuminata, Oryza sativa, Apium graveolens, Arabidopsis thaliana, Cyanidioschyzon merolae, Musa x paradisiaca, Populus tomentosa, Pisum sativum, Rhus chinensis, Leptomonas seymouri, Euglena gracilis, Blastochritidia sp. P57, Crithidia thermophila, Novymonas esmeraldas, Rhynchopus humris, Camellia sinensis, Oryza sativa Japonica Group, Chlamydomonas reinhardtii, Populus trichocarpa, Physcomitrium patens [Xiao 2021, Hartmann 2019, Liu 2019, Kaur 2021, Hitomi 2020, Yadav 2019, Li 2021, Turner 2018, Ma 2019, Skodova-Sverakova 2020, Chen 2021, Li 2020, Ma 2021, Wu 2019, Kuo 2020]
- Fe2+ (in the heme group, activates the activity of APX from kiwano at 1-10 mM); Cucumis metulifer [Denli 2020]
- Fe2+ in the heme group; Dicranum scoparium, Arabidopsis thaliana [Onele 2021, Kameoka 2021]
- Iron (predominantly five-coordinate high-spin iron); Pisum sativum [Lad 2002]
- Ni2+ (below 0.01 mM, activation, inhibition above); Oryza sativa [Sharma 2004]

Activators (+):
- S-nitrosylation and S-sulfhydration positively regulate the peroxidase activity, whereas no effects are observed on the chaperone function and the oligomeric status of AtAPX1; Arabidopsis thaliana [Kaur 2021]
- H2O2; Leishmania major [Dolai 2008]
- methyl jasmonate (knockout mutant plants lacking Apx1 show high sensitivity to wounding and methyl jasmonate treatment. In the leaves of wild-type plants, H2O2 accumulates only in the vicinity of the wound, while in the leaves of the knockout mutant plants it accumulates extensively from damaged to undamaged regions. During methyl jasmonate treatment, the levels of H2O2 are much higher in the leaves of Apx1 knockout plants); Arabidopsis thaliana [Maruta 2012]
- nitric oxide (causes an increase in the total enzymatic activity of ascorbate peroxidase. The nitric oxide-induced changes in ascorbate peroxidase enzymatic activity are coupled to altered nodule H2O2 content. Enzymatic activity of the largest isoform, Apx1 is upregulated by 11% in response to 5 microM of nitric oxide donor DETA/NO and 21% in response to 10 microM DETA/NO. 5 microM of DETA/NO increase the enzymatic activity of the second largest isoform Apx2 by about 57%. Treatment of nodulated soybean with 5 microM DETA/NO upregulates the smallest nodule isoform Apx3 enzymatic activity by 228% compared to untreated controls); Glycine max [Keyster 2011]
- phenanthrene (exposure to 0.5 microM phenanthrene results in significant increase in the levels of both enzymatic and non-enzymatic antioxidants, with the levels of total glutathione and ascorbate doubling, the activitiy of APOX increasing by 2fold after 72 h of exposure to phenanthrene); Riccia fluitans [Burritt 2008]
- Zinc; Hordeum vulgare [Xu 2008]

Inhibitors (-):
- not inhibitory up to 100 mM: cyanide, azide, aminotriazole; Crocus sativus [Ghamsari 2004]
- not inhibitory: alpha,alphaย-dipyridyl, EDTA; Oryza sativa [Sharma 2004]
- tyrosine nitration has a negative impact. No effects are observed on the chaperone function and the oligomeric status of AtAPX1; Arabidopsis thaliana [Kaur 2021]
- 2,2,6,6-tetramethylpiperidinyl-1-oxide (formation of 2,2,6,6-tetramethylpiperidinyl-1-oxy-adducts and subsequent oxidation of the cysteine residue located near the propionate group of heme leads to loss of enzyme activity); Nicotiana tabacum [Kitajima 2008b]
- 2,2,6,6-tetramethylpiperidinyl-1-oxyl radical (formation of 2,2,6,6-tetramethylpiperidinyl-1-oxy-adducts and subsequent oxidation of the cysteine residue located near the propionate group of heme leads to loss of enzyme activity); Galdieria partita [Kitajima 2008b]
- 2,6-dichloroisonicotinic acid (54% inhibition at 0.1 mM, 95% inhibition at 1 mM, the inhibition is not time-dependent); Nicotiana tabacum [Durner 1995]
- 2,6-dihydroxybenzoic acid (biologically active, 72% inhibition at 0.2 mM); Nicotiana tabacum [Durner 1995]
- 2-mercaptoethanol (70.3% activity remaining at 1 mM); Cucumis metulifer [Denli 2020]
- 2-mercaptoethanol (enzyme form C: 50% inhibition at 5 mM, 6 min, 100% inhibition after 18 min); Pisum sativum [Gerbling 1984]
- 2-mercaptoethanol (not inhibitory at 0.5 mM, 31% inhibition at 5 mM); Raphanus sativus [Ohya 1997]
- 2-nitrobenzoic acid (1.48% activity remaining at 1 mM); Cucumis metulifer [Denli 2020]
- 3,3'-dithiobis(6-nitrobenzoic acid) (5 mM, 80% residual activity, APX 1, 24% residual activity, APX 2); Oryza sativa [Sharma 2004]
- 3,5-dichlorosalicylic acid (biologically active, 59% inhibition at 0.2 mM); Nicotiana tabacum [Durner 1995]
- 3-Hydroxybenzoic acid (biologically inactive, 28% inhibition at 0.2 mM); Nicotiana tabacum [Durner 1995]
- 4-aminosalicylic acid (biologically inactive, 9% inhibition at 0.2 mM); Nicotiana tabacum [Durner 1995]
- 4-chlorosalicylic acid (biologically active, 58% inhibition at 0.2 mM); Nicotiana tabacum [Durner 1995]
- 5,5'-dithiobis(2-nitrobenzoic acid) (40% inhibition at 0.1 mM); Raphanus sativus [Ohya 1997]
- 5,5'-dithiobis(2-nitrobenzoic acid) (96% inhibition at 0.5 mM); Pallavicinia lyellii [Sajitha Rajan 2010]
- 5-chlorosalicylic acid (biologically active, 73% inhibition at 0.2 mM); Nicotiana tabacum [Durner 1995]
- Al3+; Euglena gracilis [Shigeoka 1980b]
- Al3+ (inhibition in the range of 0.01-0.5 mM); Oryza sativa [Sharma 2004]
- Al3+ (inhibits the enzyme at 1-5 mM, almost complete inhibition at 10 mM); Cucumis metulifer [Denli 2020]
- azide; Leishmania major [Dolai 2008]
- azide (46% inhibition at 0.5 mM); Pallavicinia lyellii [Sajitha Rajan 2010]
- beta-mercaptoethanol (29% inhibition at 3 mM); Pallavicinia lyellii [Sajitha Rajan 2010]
- Br- (marked inhibition at 1 mM); Euglena gracilis [Shigeoka 1980b]
- C2H2 (potent inhibitor); Glycine max [Dalton 1987]
- C2H2 (recombinant enzyme 1: 94% inhibition at 0.1 ml per l, recombinant enzyme 2: 2% inhibition at 0.1 ml per l); Glycine max [Caldwell 1998]
- Ca2+; Euglena gracilis [Shigeoka 1980b]
- Ca2+ (inhibits the enzyme at 1-10 mM); Cucumis metulifer [Denli 2020]
- Cd2+ (inhibits the enzyme at 1-10 mM); Cucumis metulifer [Denli 2020]
- CO (potent inhibitor); Glycine max [Dalton 1987]
- Co2+ (inhibits the enzyme at 1-10 mM); Cucumis metulifer [Denli 2020]
- Cu2+ (inhibits the enzyme at 1 mM, complete inhibition at 5 mM); Cucumis metulifer [Denli 2020]
- cyanide; Pallavicinia lyellii [Sajitha Rajan 2010]
- cysteine (100% inhibition at 5 mM); Solanum tuberosum [De Leonardis 2000]
- cysteine (50% inhibition at 5 mM); Raphanus sativus [Ohya 1997]
- diethylenetriamine pentaacetic acid (9% inhibition at 5 mM); Pallavicinia lyellii [Sajitha Rajan 2010]
- dithioerythritol (37% inhibition at 3 mM); Pallavicinia lyellii [Sajitha Rajan 2010]
- dithioerythritol (67% inhibition at 0.05 mM); Raphanus sativus [Ohya 1997]
- dithiothreitol (40% inhibition at 3 mM); Pallavicinia lyellii [Sajitha Rajan 2010]
- dithiothreitol (54% inhibition at 0.05 mM); Raphanus sativus [Ohya 1997]
- dithiothreitol (enzyme form C: 100% inhibition at 0.1 mM for 5 min, 57% of the inhibition can be recovered by filtration on Sephadex G-25 and a further 14% is recovered after the addition of homocystine at 2 mM); Pisum sativum [Gerbling 1984]
- EDTA (85.1% activity remaining at 10 mM); Cucumis metulifer [Denli 2020]
- EDTA (97% inhibition at 3 mM); Pallavicinia lyellii [Sajitha Rajan 2010]
- EDTA (not inhibitory); Raphanus sativus [Ohya 1997]
- EDTA (slight inhibition, but when the enzyme is incubated with EDTA 1 mM at 37°C for 3 min in the absence of sucrose and ferrous sulfate there is nearly complete inhibition); Euglena gracilis [Shigeoka 1980b]
- F-; Euglena gracilis [Shigeoka 1980b]
- Fe3+ (inhibits the enzyme at 1-10 mM); Cucumis metulifer [Denli 2020]
- H2O2 (when inactivated by H2O2, heme is irreversibly cross-linked to the APX apoprotein. tsAPXW35F is inactivated in 3 min by H2O2. It is possible that tsAPXW35F is inactivated by adistinct mechanism because the heme can no longer be cross-linked to the enzyme); Nicotiana tabacum [Kitajima 2007]
- H2O2 (wild-type enzyme has a half-time of inactivation of less than 10 sec. Triple mutant C26S/W35F/C126A retains 50% of the initial activity after H2O2 treatment for 3 min); Nicotiana tabacum [Kitajima 2008a]
- Hg2+ (complete inhibition at 1 mM); Euglena gracilis [Shigeoka 1980b]
- Hg2+ (inhibits the enzyme strongly at 1-10 mM); Cucumis metulifer [Denli 2020]
- hydroxylamine; Cenchrus americanus [Reddy 2009]
- hydroxylamine (recombinant enzyme 1: 74% inhibition at 1 mM and 100% inhibition at 10 mM, recombinant enzyme 2: 86% inhibition at 1 mM and 100% inhibition at 10 mM); Glycine max [Caldwell 1998]
- Hydroxyurea; Pallavicinia lyellii [Sajitha Rajan 2010]
- Hydroxyurea (26% inhibition at 1 mM); Helicoverpa zea [Mathews 1997]
- I-; Euglena gracilis [Shigeoka 1980b]
- imidazole (enzyme shows a decrease in its activity with increasing imidazole concentration, approximately 50% activity is lost in the presence of 0.8 M imidazole); Citrus limon [Dai 2012]
- iodoacetamide (19% inhibition at 3 mM); Pallavicinia lyellii [Sajitha Rajan 2010]
- iodoacetamide (30% inhibition at 1 mM, 65% inhibition at 5 mM); Solanum tuberosum [De Leonardis 2000]
- iodoacetamide (92.5% activity remaining at 1 mM); Cucumis metulifer [Denli 2020]
- iodoacetate (not inhibitory); Raphanus sativus [Ohya 1997]
- iodoacetate (potent inhibitor); Zea mays [Koshiba 1993]
- K+ (inhibits the enzyme at 1-10 mM); Cucumis metulifer [Denli 2020]
- KCN; Galdieria partita [Sano 2001]
- KCN (1 mM, 69% residual activity, APX 1, 20% residual activity, APX 2); Oryza sativa [Sharma 2004]
- KCN (10% inhibition at 5 mM); Helicoverpa zea [Mathews 1997]
- KCN (100% inhibition at 0.5 mM); Solanum tuberosum [De Leonardis 2000]
- KCN (13.3% activity remaining at 1 mM); Cucumis metulifer [Denli 2020]
- KCN (87% inhibition at 1 mM); Zea mays [Koshiba 1993]
- KCN (95% inhibition at 0.1 mM); Raphanus sativus [Ohya 1997]
- KCN (96.4% inhibition at 1 mM); Euglena gracilis [Shigeoka 1980b]
- KCN (complete inhibition at 0.05 mM); Brassica rapa [Ishikawa 1996]
- KCN (complete inhibition at 0.1 mM); Chlamydomonas sp. [Takeda 2000]
- KCN (enzyme form C: 74% inhibition at 0.1 mM); Pisum sativum [Gerbling 1984]
- KCN (potent inhibitor); Glycine max [Dalton 1987]
- KCN (recombinant enzyme 1: 69% inhibition at 0.1 mM and 100% inhibition at 0.5 mM, recombinant enzyme 2: 81% inhibition at 0.1 mM and 100% inhibition at 0.5 mM); Glycine max [Caldwell 1998]
- KCN (strong inhibition at 1 mM); Chlorella vulgaris [Takeda 1998]
- L-cysteine (28% inhibition at 3 mM); Pallavicinia lyellii [Sajitha Rajan 2010]
- L-cysteine (51.8% activity remaining at 1 mM); Cucumis metulifer [Denli 2020]
- Li+; Euglena gracilis [Shigeoka 1980b]
- Li+ (inhibits the enzyme at 1-10 mM); Cucumis metulifer [Denli 2020]
- Mersalyl (58% inhibition at 0.005 mM, 100% inhibition at 0.05 mM); Solanum tuberosum [De Leonardis 2000]
- Mg2+; Euglena gracilis [Shigeoka 1980b]
- Mg2+ (inhibits the enzyme at 1-10 mM); Cucumis metulifer [Denli 2020]
- Mn2+ (inhibits the enzyme at 1-10 mM); Cucumis metulifer [Denli 2020]
- Mn2+ (marked inhibition at 1 mM); Euglena gracilis [Shigeoka 1980b]
- N-ethylmaleimide (33% inhibition at 0.05 mM, 28% inhibition at 0.5 mM); Solanum tuberosum [De Leonardis 2000]
- Na+ (inhibits the enzyme at 1-10 mM); Cucumis metulifer [Denli 2020]
- Na2HAsO4 (inhibition in the range of 0.01-0.5 mM); Oryza sativa [Sharma 2004]
- NaN3; Galdieria partita [Sano 2001]
- NaN3 (13% inhibition at 5 mM); Zea mays [Koshiba 1993]
- NaN3 (17% inhibition at 1 mM, 87% inhibition at 10 mM); Raphanus sativus [Ohya 1997]
- NaN3 (80% inhibition at 1 mM); Solanum tuberosum [De Leonardis 2000]
- NaN3 (91.5% inhibition at 1 mM); Euglena gracilis [Shigeoka 1980b]
- NaN3 (complete inhibition at 1 mM); Brassica rapa [Ishikawa 1996]
- NaN3 (complete inhibition at 4 mM); Chlamydomonas sp. [Takeda 2000]
- NaN3 (enzyme form C: 27% inhibition at 5 mM); Pisum sativum [Gerbling 1984]
- NaN3 (potent inhibitor); Glycine max [Dalton 1987]
- NaN3 (strong inhibition at 5 mM); Chlorella vulgaris [Takeda 1998]
- Ni2+; Euglena gracilis [Shigeoka 1980b]
- Ni2+ (below 0.01 mM, activation, inhibition above); Oryza sativa [Sharma 2004]
- Ni2+ (inhibits the enzyme at 1-10 mM); Cucumis metulifer [Denli 2020]
- p-Aminophenol (not inhibitory); Helicoverpa zea [Mathews 1997]
- p-Aminophenol (time-dependent inhibition); Nicotiana tabacum [Durner 1995]
- p-chloromercuribenzoate (27% inhibition at 3 mM); Pallavicinia lyellii [Sajitha Rajan 2010]
- p-chloromercuribenzoate (82% inhibition at 0.2 mM for 5 min); Chlorella vulgaris [Takeda 1998]
- p-chloromercuribenzoate (84% inhibition at 0.2 mM for 5 min); Chlamydomonas sp. [Takeda 2000]
- p-chloromercuribenzoate (87% inhibition at 0.005 mM, inactivation is partially reversible, 2-mercaptoethanol protects); Raphanus sativus [Ohya 1997]
- p-chloromercuribenzoate (95% inhibition at 0.05 mM); Zea mays [Koshiba 1993]
- p-chloromercuriphenyl sulfonic acid (100% inhibition at 0.05 mM, recombinant enzyme 1 and 2); Glycine max [Caldwell 1998]
- p-hydroxymercuribenzoate (43% inhibition at 0.005 mM, 100% inhibition at 0.05 mM); Solanum tuberosum [De Leonardis 2000]
- Pb2+ (inhibits the enzyme at 1-5 mM, almost complete inhibition at 10 mM); Cucumis metulifer [Denli 2020]

References:
[Dalton 1987] Dalton, D.A.; Hanus, F.J.; Russell, S.A.; Evans, H.J. Purification, properties, and distribution of ascorbate peroxidase in legume root nodules (1987), Plant Physiol., 83, 789-794.
[Gerbling 1984] Gerbling, K.P.; Kelly, G.J.; Fischer, K.H.; Latzko, E. Partial purification an properties of soluble ascorbate peroxidases from pea leaves (1984), J. Plant Physiol., 115, 59-67.
[Shigeoka 1980a] Shigeoka, S.; Nakano, Y.; Kitaoka, S. Metabolism of hydrogen peroxide in Euglena gracilis Z by L-ascorbic acid peroxidase (1980), Biochem. J., 186, 377-380.
[Shigeoka 1980b] Shigeoka, S.; Nahana, Y.; Kitaoka, S. Purification and some properties of L-ascorbic-acid-specific peroxidase in Euglena gracilis Z (1980), Arch. Biochem. Biophys., 201, 121-127.
[Nakano 1987] Nakano, Y.; Asada, K. Purification of ascorbate peroxidase in spinach chloroplasts; its inactivation in ascorbate-depleted medium and reactivation by monodehydroascorbate radical (1987), Plant Cell Physiol., 28, 131-140.
[Koshiba 1993] Koshiba, T. Cytosolic ascorbate peroxidase in seedlings and leaves of maize (Zea mays) (1993), Plant Cell Physiol., 34, 713-721.
[Patterson 1994] Patterson, W.R.; Poulos, T.L. Characterization and Crystallization of Recombinant Pea Cytosolic Ascorbate Peroxidase (1994), J. Biol. Chem., 269, 17020-17024.
[Durner 1995] Durner, J.; Klessig, D.F. Inhibition of ascorbate peroxidase by salicylic acid and 2,6-dichloroisonicotinic acid, two inducers of plant defense responses (1995), Proc. Natl. Acad. Sci. USA, 92, 11312-11316.
[Dalton 1996] Dalton, D.A.; Diaz del Castillo, L.; Kahn, M.L.; Joyner, S.L.; Chatfield, J.M. Heterologous expression and characterization of soybean cytosolic ascorbate peroxidase (1996), Arch. Biochem. Biophys., 328, 1-8.
[Ishikawa 1996] Ishikawa, T.; Takeda, T.; Shigeoka, S. Purification and characterization of cytosolic ascorbate peroxidase from komatsuna (Brassica rapa) (1996), Plant Sci., 120, 11-18.
[Mathews 1997] Mathews, M.C.; Summers, C.B.; Felton, G.W. Ascorbate peroxidase: a novel antioxidant enzyme in insects (1997), Arch. Insect Biochem. Physiol., 34, 57-68.
[Ohya 1997] Ohya, T.; Morimura, Y.; Saji, H.; Mihara, T.; Ikawa, T. Purification and characterization of ascorbate peroxidase in roots of Japanese radish (1997), Plant Sci., 125, 137-145.
[Caldwell 1998] Caldwell, C.R.; Turano, F.J.; McMahon, M.B. Identification of two cytosolic ascorbate peroxidase cDNAs from soybean leaves and characterization of their products by functional expression in E. coli (1998), Planta, 204, 120-126.
[Takeda 1998] Takeda, T.; Yoshimura, K.; Ishikawa, T.; Shigeoka, S. Purification and characterization of ascorbate peroxidase in Chlorella vulgaris (1998), Biochimie, 80, 295-301.
[Jones 1998] Jones, D.K.; Dalton, D.A.; Rosell, F.I.; Raven, E.L. Class I heme peroxidases: characterization of soybean ascorbate peroxidase (1998), Arch. Biochem. Biophys., 360, 173-178.
[Mandelman 1998] Mandelman, D.; Jamal, J.; Poulos, T.L. Identification of two electron-transfer sites in ascorbate peroxidase using chemical modification, enzyme kinetics, and crystallography (1998), Biochemistry, 37, 17610-17617.
[Takeda 2000] Takeda, T.; Yoshimura, K.; Yoshii, M.; Kanahoshi, H.; Miyasaka, H.; Shigeoka, S. Molecular characterization and physiological role of ascorbate peroxidase from halotolerant Chlamydomonas sp. W80 strain (2000), Arch. Biochem. Biophys., 376, 82-90.
[De Leonardis 2000] De Leonardis, S.; Dipierro, N.; Dipierro, S. Purification and characterization of an ascorbate peroxidase from potato tuber mitochondria (2000), Plant Physiol. Biochem., 38, 773-779.
[Sano 2001] Sano, S.; Ueda, M.; Kitajima, S.; Takeda, T.; Shigeoka, S.; Kurano, N.; Miyachi, S.; Miyake, C.; Yokota, A. Characterization of ascorbate peroxidases from unicellular red alga Galdieria partita (2001), Plant Cell Physiol., 42, 433-440.
[Lloyd Raven 2001] Lloyd Raven, E.; Celik, A.; Cullis, P.M.; Sangar, R.; Sutcliffe, M.J. Engineering the active site of ascorbate peroxidase (2001), Biochem. Soc. Trans., 29, 105-111.
[Wilkinson 2002] Wilkinson, S.R.; Obado, S.O.; Mauricio, I.L.; Kelly, J.M. Trypanosoma cruzi expresses a plant-like ascorbate-dependent hemoperoxidase localized to the endoplasmic reticulum (2002), Proc. Natl. Acad. Sci. USA, 99, 13453-13458.
[Ghamsari 2004] Ghamsari, L.; Keyhani, E. The distinctive features of ascorbate peroxidase in dormant Crocus sativus L. corm (2004), Acta Hortic., 650, 119-125.
[Karyotou 2005] Karyotou, K.; Donaldson, R.P. Ascorbate peroxidase, a scavenger of hydrogen peroxide in glyoxysomal membranes (2005), Arch. Biochem. Biophys., 434, 248-257.
[Lad 2002] Lad, L.; Mewies, M.; Basran, J.; Scrutton, N.S.; Raven, E.L. Role of histidine 42 in ascorbate peroxidase. Kinetic analysis of the H42A and H42E variants (2002), Eur. J. Biochem., 269, 3182-3192.
[Sharma 2004] Sharma, P.; Dubey, R.S. Ascorbate peroxidase from rice seedlings: properties of enzyme isoforms, effects of stresses and protective roles of osmolytes (2004), Plant Sci., 167, 541-550.
[Kitajima 2008a] Kitajima, S.; Kitamura, M.; Koja, N. Triple mutation of Cys26, Trp35, and Cys126 in stromal ascorbate peroxidase confers H2O2 tolerance comparable to that of the cytosolic isoform (2008), Biochem. Biophys. Res. Commun., 372, 918-923.
[Pipirou 2007] Pipirou, Z.; Bottrill, A.R.; Metcalfe, C.M.; Mistry, S.C.; Badyal, S.K.; Rawlings, B.J.; Raven, E.L. Autocatalytic formation of a covalent link between tryptophan 41 and the heme in ascorbate peroxidase (2007), Biochemistry, 46, 2174-2180.
[Efimov 2007] Efimov, I.; Papadopoulou, N.D.; McLean, K.J.; Badyal, S.K.; Macdonald, I.K.; Munro, A.W.; Moody, P.C.; Raven, E.L. The redox properties of ascorbate peroxidase (2007), Biochemistry, 46, 8017-8023.
[Kitajima 2007] Kitajima, S.; Shimaoka, T.; Kurioka, M.; Yokota, A. Irreversible cross-linking of heme to the distal tryptophan of stromal ascorbate peroxidase in response to rapid inactivation by H2O2 (2007), FEBS J., 274, 3013-3020.
[Kitajima 2008b] Kitajima, S.; Kurioka, M.; Yoshimoto, T.; Shindo, M.; Kanaori, K.; Tajima, K.; Oda, K. A cysteine residue near the propionate side chain of heme is the radical site in ascorbate peroxidase (2008), FEBS J., 275, 470-480.
[Burritt 2008] Burritt, D.J. The polycyclic aromatic hydrocarbon phenanthrene causes oxidative stress and alters polyamine metabolism in the aquatic liverwort Riccia fluitans L (2008), Plant Cell Environ., 31, 1416-1431.
[Meharenna 2008] Meharenna, Y.T.; Oertel, P.; Bhaskar, B.; Poulos, T.L. Engineering ascorbate peroxidase activity into cytochrome c peroxidase (2008), Biochemistry, 47, 10324-10332.
[Badyal 2008] Badyal, S.K.; Metcalfe, C.L.; Basran, J.; Efimov, I.; Moody, P.C.; Raven, E.L. Iron oxidation state modulates active site structure in a heme peroxidase (2008), Biochemistry, 47, 4403-4409.
[Xu 2008] Xu, W.; Shi, W.; Liu, F.; Ueda, A.; Takabe, T. Enhanced zinc and cadmium tolerance and accumulation in transgenic Arabidopsis plants constitutively overexpressing a barley gene (HvAPX1) that encodes a peroxisomal ascorbate peroxidase (2008), Botany, 86, 567-575.
[Dolai 2009] Dolai, S.; Yadav, R.K.; Pal, S.; Adak, S. Overexpression of mitochondrial Leishmania major ascorbate peroxidase shows enhanced tolerance to oxidative stress-induced programmed cell death and protein damage (2009), Eukaryot. Cell, 8, 1721-1731.
[Dolai 2008] Dolai, S.; Yadav, R.K.; Pal, S.; Adak, S. Leishmania major ascorbate peroxidase overexpression protects cells against reactive oxygen species-mediated cardiolipin oxidation (2008), Free Radic. Biol. Med., 45, 1520-1529.
[Reddy 2009] Reddy, R.A.; Kumar, B.; Reddy, P.S.; Mishra, R.N.; Mahanty, S.; Kaul, T.; Nair, S.; Sopory, S.K.; Reddy, M.K. Molecular cloning and characterization of genes encoding Pennisetum glaucum ascorbate peroxidase and heat-shock factor: interlinking oxidative and heat-stress responses (2009), J. Plant Physiol., 166, 1646-1659.
[Ishikawa 2010] Ishikawa, T.; Tajima, N.; Nishikawa, H.; Gao, Y.; Rapolu, M.; Shibata, H.; Sawa, Y.; Shigeoka, S. Euglena gracilis ascorbate peroxidase forms an intramolecular dimeric structure: its unique molecular characterization (2010), Biochem. J., 426, 125-134.
[Haghjou 2009] Haghjou, M.M.; Shariati, M.; Smirnoff, N. The effect of acute high light and low temperature stresses on the ascorbate-glutathione cycle and superoxide dismutase activity in two Dunaliella salina strains (2009), Physiol. Plant., 135, 272-280.
[Bonsager 2010] Bonsager, B.C.; Shahpiri, A.; Finnie, C.; Svensson, B. Proteomic and activity profiles of ascorbate-glutathione cycle enzymes in germinating barley embryo (2010), Phytochemistry, 71, 1650-1656.
[Sajitha Rajan 2010] Sajitha Rajan, S.; Murugan, K. Purification and kinetic characterization of the liverwort Pallavicinia lyelli (Hook.) S. Gray. cytosolic ascorbate peroxidase (2010), Plant Physiol. Biochem., 48, 758-763.
[Maruta 2012] Maruta, T.; Inoue, T.; Noshi, M.; Tamoi, M.; Yabuta, Y.; Yoshimura, K.; Ishikawa, T.; Shigeoka, S. Cytosolic ascorbate peroxidase 1 protects organelles against oxidative stress by wounding- and jasmonate-induced H2O2 in Arabidopsis plants (2012), Biochim. Biophys. Acta, 1820, 1901-1907.
[Dai 2012] Dai, Y.; Huang, C.; Wen, L.; Sheu, D.; Lin, C. Lemon ascorbate peroxidase: cDNA cloning and biochemical characterization (2012), Bot. Stud., 53, 9-17.
[Bhatt 2013] Bhatt, D.; Saxena, S.C.; Jain, S.; Dobriyal, A.K.; Majee, M.; Arora, S. Cloning, expression and functional validation of drought inducible ascorbate peroxidase (Ec-apx1) from Eleusine coracana (2013), Mol. Biol. Rep., 40, 1155-1165.
[Keyster 2011] Keyster, M.; Klein, A.; Egbichi, I.; Jacobs, A.; Ludidi, N. Nitric oxide increases the enzymatic activity of three ascorbate peroxidase isoforms in soybean root nodules (2011), Plant Signal. Behav., 6, 38-43.
[Hugo 2017] Hugo, M.; Martinez, A.; Trujillo, M.; Estrada, D.; Mastrogiovanni, M.; Linares, E.; Augusto, O.; Issoglio, F.; Zeida, A.; Estrin, D.A.; Heijnen, H.F.; Piacenza, L.; Radi, R. Kinetics, subcellular localization, and contribution to parasite virulence of a Trypanosoma cruzi hybrid type A heme peroxidase (TcAPx-CcP) (2017), Proc. Natl. Acad. Sci. USA, 114, E1326-E1335 .
[Xiao 2021] Xiao, L.; Jiang, G.; Yan, H.; Lai, H.; Su, X.; Jiang, Y.; Duan, X. Methionine sulfoxide reductase B regulates the activity of ascorbate peroxidase of banana fruit (2021), Antioxidants (Basel), 10, 310 .
[Hartmann 2019] Hartmann, J.; Asch, F. Extraction, storage duration, and storage temperature affect the activity of ascorbate peroxidase, glutathione reductase, and superoxide dismutase in rice tissue (2019), Biology, 8, 70 .
[Liu 2019] Liu, J.X.; Feng, K.; Duan, A.Q.; Li, H.; Yang, Q.Q.; Xu, Z.S.; Xiong, A.S. Isolation, purification and characterization of an ascorbate peroxidase from celery and overexpression of the AgAPX1 gene enhanced ascorbate content and drought tolerance in Arabidopsis (2019), BMC Plant Biol., 19, 488 .
[Onele 2021] Onele, A.; Chasov, A.; Viktorova, L.; Minibayeva, F.; Beckett, R. Characterization and expression analysis of ascorbate peroxidase from the moss Dicranum scoparium during abiotic stresses (2021), Bryologist, 124, 68-84 .
[Denli 2020] Denli, Z.; Dogru, M.; Arabaci, G. Extraction, characterization and inhibition sensitivity of ascorbate peroxidase from kiwano (Cucumis metuliferus) (2020), Fresenius Environ. Bull., 29, 1516-1521 .
[Guo 2020] Guo, K.; Li, Z.; Tian, H.; Du, X.; Liu, Z.; Huang, H.; Wang, P.; Ye, Z.; Zhang, X.; Tu, L. Cytosolic ascorbate peroxidases plays a critical role in photosynthesis by modulating reactive oxygen species level in stomatal guard cell (2020), Front. Plant Sci., 11, 0000 .
[Kaur 2021] Kaur, S.; Prakash, P.; Bak, D.H.; Hong, S.H.; Cho, C.; Chung, M.S.; Kim, J.H.; Lee, S.; Bai, H.W.; Lee, S.Y.; Chung, B.Y.; Lee, S.S. Regulation of dual activity of ascorbate peroxidase 1 from Arabidopsis thaliana by conformational changes and posttranslational modifications (2021), Front. Plant Sci., 12, 678111 .
[Hitomi 2020] Hitomi, S.; Kokabu, S.; Matsumoto, K.; Shoji, Y.; Ujihara, I.; Ono, K. Expression of ascorbate peroxidase derived from Cyanidioschyzon merolae in mammalian cells (2020), In Vivo, 34, 2437-2441 .
[Yadav 2019] Yadav, K.S.; Yadav, P.; Sharma, S.; Khare, S.K. Role of Musa paradisiaca ascorbate peroxidase in the transformation of methyl phenyl sulfide to its sulfoxide (2019), Int. J. Biol. Macromol., 122, 962-968 .
[Li 2021] Li, C.; Liu, Y.; Liu, X.; Mai, K.K.K.; Li, J.; Guo, X.; Zhang, C.; Li, H.; Kang, B.H.; Hwang, I.; Lu, H. Chloroplast thylakoid ascorbate peroxidase PtotAPX plays a key role in chloroplast development by decreasing hydrogen peroxide in Populus tomentosa (2021), J. Exp. Bot., 72, 4333-4354 .
[Turner 2018] Turner, D.D.; Lad, L.; Kwon, H.; Basran, J.; Carr, K.H.; Moody, P.C.E.; Raven, E.L. The role of Ala134 in controlling substrate binding and reactivity in ascorbate peroxidase (2018), J. Inorg. Biochem., 180, 230-234 .
[Ma 2019] Ma, W.; Yang, Y. Cloning, expression and purification of an ascorbate peroxidase gene from Rhus chinensis (2019), J. Plant Biochem. Biotechnol., 28, 223-229 .
[Skodova-Sverakova 2020] Skodova-Sverakova, I.; Zahonova, K.; Buckova, B.; Fuessy, Z.; Yurchenko, V.; Lukes, J. Catalase and ascorbate peroxidase in Euglenozoan protists (2020), Pathogens, 9, 317 .
[Kameoka 2021] Kameoka, T.; Okayasu, T.; Kikuraku, K.; Ogawa, T.; Sawa, Y.; Yamamoto, H.; Ishikawa, T.; Maruta, T. Cooperation of chloroplast ascorbate peroxidases and proton gradient regulation 5 is critical for protecting Arabidopsis plants from photo-oxidative stress (2021), Plant J., 107, 876-892 .
[Chen 2021] Chen, C.; Galon, Y.; Rahmati Ishka, M.; Malihi, S.; Shimanovsky, V.; Twito, S.; Rath, A.; Vatamaniuk, O.K.; Miller, G. Ascrobate peroxidase6 delays the onset of age-dependent leaf senescence (2021), Plant Physiol., 185, 441-456 .
[Li 2020] Li, H.; Liu, J.X.; Wang, Y.; Zhuang, J. The ascorbate peroxidase 1 regulates ascorbic acid metabolism in fresh-cut leaves of tea plant during postharvest storage under light/dark conditions (2020), Plant Sci., 296, 110500 .
[Ma 2021] Ma, Y.; Ren, X.; Liang, C. Exogenous Ca2+ enhances antioxidant defense in rice to simulated acid rain by regulating ascorbate peroxidase and glutathione reductase (2021), Planta, 254, 41 .
[Wu 2019] Wu, B.; Wang, B. Comparative analysis of ascorbate peroxidases (APXs) from selected plants with a special focus on Oryza sativa employing public databases (2019), PLoS ONE, 14, e0226543 .
[Kuo 2020] Kuo, E.Y.; Cai, M.S.; Lee, T.M. Ascorbate peroxidase 4 plays a role in the tolerance of Chlamydomonas reinhardtii to photo-oxidative stress (2020), Sci. Rep., 10, 13287 .